Organism: Saccharomyces cerevisiae S288C
Location: Cytoplasm
General function: Involved in 6-phosphogluconolactonase activity
Specific function: May be involved in regulation of tRNA subcellular distribution

Reactions
water + 6-Phosphonoglucono-D-lactone => 6-Phosphogluconic acid + hydron

Metabolites
6-Phosphonoglucono-D-lactone; 6-Phosphogluconic acid; hydron; water

Gene Ontology
Function: hydrolase activity; hydrolase activity, acting on ester bonds; carboxylesterase activity; 6-phosphogluconolactonase activity; catalytic activity
Process: hexose metabolic process; glucose metabolic process; glucose catabolic process; pentose-phosphate shunt; metabolic process; primary metabolic process; carbohydrate metabolic process; small molecule metabolic process; alcohol metabolic process; monosaccharide metabolic process

References
PMID 8725220, PMID 1574125, PMID 8313894, PMID 11875433, PMID 14562095, PMID 14562106, PMID 15454531, PMID 17330950, PMID 17287358, PMID 17563356, PMID 18407956

Protein: 6-phosphogluconolactonase-like protein 2 (SOL2, YCR073W-A, UniProt P37262); also called Suppressor of LOS1